Complex: PCNA-MutS-alpha-MutL-alpha-DNA complex
Species: Homo sapiens
Database: CORUM
Description: MutS-alpha, consisting of MSH2 and MSH6 proteins, and PCNA bind to DNA to form an initial complex. MutL-alpha, consisting of MLH1 and PMS2, binds to the complex when the DNA is damaged.
Synonyms: PCNA-MSH2-MSH6-MLH1-PMS2 complex
Functions: DNA binding; nucleus; DNA repair; DNA damage response
Cell line: HeLa cells
Purification: coimmunoprecipitation; protein cross-linking with a bifunctional reagent
Reference: PMID 16204460

Subunits (5):
- MLH1 (mutL homolog 1): DNA mismatch repair protein Mlh1
- MSH2 (mutS homolog 2): DNA mismatch repair protein Msh2
- MSH6 (mutS homolog 6): DNA mismatch repair protein Msh6
- PCNA (proliferating cell nuclear antigen): Proliferating cell nuclear antigen
- PMS2 (PMS1 homolog 2, mismatch repair system component): Mismatch repair endonuclease PMS2
